Organisms with evidence: Saccharomyces cerevisiae, Ancylobacter novellus, Archaeoglobus fulgidus, Arabidopsis thaliana, Escherichia coli str. K-12 substr. MG1655, Homo sapiens, endosymbiont of Riftia pachyptila, Ensifer meliloti, Allochromatium vinosum
Source: MetaCyc
The source copy stores no step order; order and directions below are inferred from shared metabolites.

Reaction steps:
1. adenosine 5'-phosphosulfate + Reduced-AprM <=> sulfite + AMP + Oxidized-AprM + 2 H+ (EC 1.8.99.2)
   enzyme: adenylylsulfate reductase, gene not recorded
   follows step 5
2. 3 S0 + 3 H2O => sulfite + 2 hydrogen sulfide + 2 H+
   no enzyme is linked to this step in the database
3. thiosulfate + 2 thiol => sulfite + hydrogen sulfide + a disulfide + H+ (EC 2.8.1.3)
   enzyme: thiosulfate—thiol sulfurtransferase [Saccharomyces cerevisiae], encoded by RDL2 (YOR286W); located in mitochondrial lumen
4. sulfite + 2 oxidized c-type cytochrome + H2O => sulfate + 2 reduced c-type cytochrome + 2 H+ (EC 1.8.2.1)
   enzyme: sulfite dehydrogenase, gene not recorded
   enzyme: sulfite dehydrogenase, gene not recorded (protein sulfite dehydrogenase α subunit + sulfite dehydrogenase β subunit + sulfite dehydrogenase γ subunit); inhibited by Hg2+, arsenite, iodoacetate, N-ethylmaleimide
   enzyme: sulfite dehydrogenase, gene not recorded; cofactors: heme b, heme c, Mo2+; inhibited by phosphate (noncompetitive), sulfate (noncompetitive), chloride (noncompetitive)
   enzyme: sulfite dehydrogenase [Starkeya novella], encoded by sorA (Q9LA16) + sorB (Q9LA15); cofactors: heme b, heme d, Mo2+; inhibited by sulfate (noncompetitive)
   follows step 2, 1
5. H+ + sulfate + ATP <=> adenosine 5'-phosphosulfate + diphosphate (EC 2.7.7.4)
   enzyme: sulfate adenylyltransferase [Archaeoglobus fulgidus], encoded by sat (AF_1667); cofactors: Zn2+
   enzyme: sulfate adenylyltransferase [Arabidopsis thaliana], encoded by APS2 (At1g19920), APS1 (At3g22890); located in chloroplast
   enzyme: sulfate adenylyltransferase [Escherichia coli], encoded by cysD (b2752) + cysN (b2751); located in cytosol
   enzyme: sulfate adenylyltransferase [Homo sapiens], encoded by PAPSS1 (O43252), PAPSS2 (O95340)
   enzyme: sulfate adenylyltransferase [Saccharomyces cerevisiae], encoded by met3 (YJR010W); cofactors: Mg2+; inhibited by AMP (competitive), adenosine 5'-phosphosulfate (allosteric), hydrogen sulfide
   enzyme: sulfate adenylyltransferase, gene not recorded; cofactors: Zn2+, Co2+
   enzyme: sulfate adenylyltransferase [Arabidopsis thaliana], encoded by APS3 (At4g14680)
   enzyme: sulfate adenylyltransferase [endosymbiont of Riftia pachyptila], encoded by sat (Q54506)
   enzyme: ATP sulfurylase [Arabidopsis thaliana], encoded by APS4 (At5g43780)
   enzyme: sulfate adenylyltransferase, gene not recorded (protein sulfate adenylyltransferase large subunit + sulfate adenylyltransferase small subunit)
   enzyme: sulfate adenylyltransferase [Sinorhizobium meliloti], encoded by cysD (R00943) + cysN (R01111)
   enzyme: sulfate adenylyltransferase [Allochromatium vinosum], encoded by sat (Alvin_1118), cysD (D3RNJ5), cysN (D3RNJ6)
6. Reduced-AprM + a menaquinone => Oxidized-AprM + a menaquinol
   enzyme: AprM:menaquinone reductase, gene not recorded

Genes (13): RDL2, sorA, sorB, sat, APS2, cysD, cysN, PAPSS1, APS1, PAPSS2, met3, APS3, APS4

The pathway described above is: superpathway of sulfur metabolism (Desulfocapsa sulfoexigens)

Identifier: PWY-5308
Pathway class: Chemoautotrophic Energy Metabolism; Sulfite Oxidation; Thiosulfate Disproportionation
Sub-pathways: sulfite oxidation III
Expected taxonomic range: Pseudomonadota
Key reactions: adenylylsulfate reductase
